MNXR120792: reaction in the MetaNetX namespace

Reaction: CO2 (MNXM13) + C36-phenolphthiodiolenone A (MNXM164644) = C37-phenolcarboxyphthiodiolenone (MNXM164648) + H(+) (MNXM1)
Mass and charge balanced.
Compounds:
- CO2 (MNXM13; chebi:16526), CO2, charge 0, SMILES O=C=O
- C36-phenolphthiodiolenone A (MNXM164644; metacycM:CPD-18660), C36H62O4, charge 0, SMILES CCC(=O)/C(C)=C/CCC[C@@H](O)C[C@H](O)CCCCCCCCCCCCCCCCCCC1=CC=C(O)C=C1
- C37-phenolcarboxyphthiodiolenone (MNXM164648; metacycM:CPD-18671), C37H61O6, charge -1, SMILES C/C(=C\CCC[C@@H](O)C[C@H](O)CCCCCCCCCCCCCCCCCCC1=CC=C(O)C=C1)C(=O)C(C)C(=O)[O-]
- H(+) (MNXM1; mnx:PROTON), H, charge 1, SMILES [H+]
EC numbers: 4.1.1.M4

The same reaction in each source database:
- MetaCyc RXN-17264: C37-phenolcarboxyphthiodiolenone + H+ => C36-phenolphthiodiolenone A + CO2
- ModelSEED rxn43571: H+ + (4E,9R,11R)-9,11-dihydroxy-29-(4-hydroxyphenyl)-2,4-dimethyl-3-oxononacos-4-enoate = CO2 + (4E,9R,11R)-9,11-dihydroxy-29-(4-hydroxyphenyl)-4-methylnonacos-4-en-3-one
